Pathway figure: METTL3-mediated m6A mRNA modification promotes esophageal cancer initiation and progression via Notch signaling pathway
Paper: METTL3-mediated m6A mRNA modification promotes esophageal cancer initiation and progression via Notch signaling pathway. Hui Han, et al. Mol Ther Nucleic Acids. 2021 Dec 3;26:333-346. PMC8416973, GA1

Caption: Figure
